MNXR206864: reaction in the MetaNetX namespace

Reaction: PMF [side 1] + Simvastatin-acyl-glucuronide [side 1] = PMF [side 2] + Simvastatin-acyl-glucuronide [side 2]
Mass and charge balanced. Transport between compartments.
Compounds:
- PMF (MNXM01; mnx:PMF), H, charge 1, SMILES [H+]
- Simvastatin-acyl-glucuronide (MNXM744884; biggM:simvgluc), C31H48O12, charge 0, SMILES CCC(C)(C)C(=O)OC1CC(C)C=C2C=CC(C)C(CCC(O)CC(O)CC(=O)OC3OC(C(=O)O)C(O)C(O)C3O)C21

The same reaction in each source database:
- VMH SIMVGLUCt2: h [extracellular] + simvastatin-acyl-glucuronide [extracellular] => h [cytosol] + simvastatin-acyl-glucuronide [cytosol]
- VMH SIMVGLUCt2pp: h [periplasm] + simvastatin-acyl-glucuronide [periplasm] => h [cytosol] + simvastatin-acyl-glucuronide [cytosol]
